TMIE (Homo sapiens): relations recorded in Comparative Toxicogenomics Database

TMIE is affected by 2-palmitoylglycerol [PMID 37199045]; N(alpha)-methyl-L-tryptophan [PMID 31054353]; aflatoxin B1 [PMID 30157460]; benzo[a]pyrene [PMID 27901495]; benzo[e]pyrene [PMID 30157460]; bisphenol A [PMID 33391824]; butanal [PMID 26079696]; cyclosporin A [PMID 27989131]; entinostat [PMID 27188386]; iron dichloride [PMID 35984750]; methapyrilene [PMID 30157460]; rotenone [PMID 29955902]; sodium arsenite [PMID 34032870, 37682722]; sunitinib [PMID 31533062]; valproic acid [PMID 29154799].